Organism: Saccharomyces cerevisiae S288C

Components:
CDC28 (Cyclin-dependent kinase 1, UniProt P00546)
CLB6 (S-phase entry cyclin-6, UniProt P32943)

EC: 2.7.11.22
Rhea reactions: RHEA:17989, RHEA:46608
Evidence: physical interaction evidence used in manual assertion (ECO:0000353); intact:EBI-11565885

Complex: CLB6-CDC28 kinase complex
Complex Portal accession: CPX-339
Also called: CDK1-CGS5 complex; CDK-S complex

Cyclin-dependent protein kinase complex required for the control of the cell cycle during S-phase where it is required to activate DNA replication.

Properties: CDKs have a two-lobed structure. The amino-terminal lobe contains beta-sheets, the carboxy-terminal lobe is rich in alpha-helices, and the active site is sandwiched in-between. In the cyclin-free, monomeric form the CDK catalytic cleft is closed by a region known as the T-loop, preventing enzymatic activity. Cyclin binding leads to a conformational change, enabling activation of catalytic activity.

Gene Ontology: cyclin-dependent protein serine/threonine kinase activity (GO:0004693); cyclin-dependent protein kinase holoenzyme complex (GO:0000307); regulation of DNA-templated transcription (GO:0006355)